Organism: Bacillus pumilus SAFR-032
Source: RegPrecise 3
Regulator type: Transcription factor
Regulation mode: repressor
Size: 1 genes in 1 operons
Method: comparative genomics reconstruction; positions are relative to the first gene's start codon

Regulated operons:
Operon dctA
  Site: AGACCAAAAAGACCAAAATGTACGATATGTACATAA at -123 (score 4.3)
  dctA (BPUM_0419): C4-dicarboxylate transporter for succinate, fumurate, malate and oxaloacetate

Regulon: DctR regulon
Biological process: C4-dicarboxylate transport
Regulator family: OmpR
Regulator locus tag: BPUM_0418
Regulog: DctR - Bacillales
